2-aminophenol
Bos taurus, Comparative Toxicogenomics Database, MeSH C027667

Interactions in context:
- CAT protein results in decreased susceptibility to 2-aminophenol (PMID 11370671)
- SOD1 protein results in increased susceptibility to [2-aminophenol co-treated with Copper] (PMID 11370671)
